STAT5B (Homo sapiens): relations recorded in Comparative Toxicogenomics Database
Gene-to-gene relations here were derived automatically, often by joining two papers through a shared chemical. They need not mean that one gene acts on the other.

STAT5B changes the state of AURKB.
STAT5B has its expression controlled by NOG [PMID 27188386].
STAT5B has its state changed by AHR [PMID 21205633]; CSF2 [PMID 7537213, 7720707, 8197455, 8665850, 8671609, 8977232 and 7 more]; IL15 [PMID 7568001, 7719938, 25582338, 26500048, 28066259]; IL2 [PMID 7479881, 7543676, 7568001, 7719937, 7719938, 7777534 and 13 more]; IL6 [PMID 18638462]; OGA; PTGS2 [PMID 21205633]; RAD50 [PMID 21205633].
STAT5B is affected by (+)-catechin [PMID 15465739]; 1-chloro-2,4-dinitrobenzene [PMID 17374397]; 2,2',4,4'-Tetrabromodiphenyl ether [PMID 31675489]; 2,4,6-tribromophenol [PMID 31675489]; 2,4-dibromophenyl 2,4,6-tribromophenyl ether [PMID 31675489]; 3,3',5,5'-tetrabromobisphenol A [PMID 31675489]; 3-methylcholanthrene [PMID 20348232]; Arsenic Trioxide [PMID 17121903, 18349030]; CGP 52608 [PMID 28238834]; DDE [PMID 27589886]; N(alpha)-methyl-L-tryptophan [PMID 31054353]; NORCANTHARIDIN [PMID 21266192]; Nicotine [PMID 18805435]; Resveratrol [PMID 26911335]; T-2 toxin [PMID 34581912]; Vitamin E [PMID 19244175]; acetylsalicylic acid [PMID 15928584]; aflatoxin B1 [PMID 27153756]; all-trans-retinoic acid [PMID 15498508, 33167477]; alpha-naphthoflavone [PMID 21205633]; benzo[a]pyrene [PMID 27901495]; benzoates; bisphenol A [PMID 22576693, 28505145, 30816183]; butyric acid [PMID 34581912]; caffeine [PMID 35688186].
STAT5B is affected by carbamazepine [PMID 24752500]; cobalt dichloride [PMID 19320972]; curcumin [PMID 16959222]; dexamethasone [PMID 14632786]; diclofenac [PMID 24752500]; diuron [PMID 35967413]; dorsomorphin [PMID 27188386]; entinostat [PMID 27188386]; enzyme inhibitor [PMID 23301498]; eugenol [PMID 17374397]; hexachlorobenzene [PMID 21205633]; hydrogen peroxide [PMID 10364193]; lipopolysaccharide [PMID 25725100]; mono(2-ethyl-5-hydroxyhexyl) phthalate [PMID 37093692]; mono(2-ethyl-5-oxohexyl) phthalate [PMID 37093692]; nickel sulfate [PMID 17374397]; phenanthrolines [PMID 21205633]; phenylmercury acetate [PMID 26272509, 27188386]; picoxystrobin [PMID 33512557]; ponatinib [PMID 25053825]; progesterone [PMID 16175315, 21768398]; quizartinib [PMID 25053825]; ruxolitinib [PMID 29200404]; sorafenib; tamibarotene [PMID 15498508].
STAT5B is affected by tofacitinib [PMID 21155605, 22705984, 26244872, 29200404]; trichostatin A [PMID 24935251, 26272509, 27188386]; valproic acid [PMID 23179753, 24383497, 24935251, 25192806, 25979313, 26272509 and 3 more]; vorinostat [PMID 26272509, 27188386].
STAT5B is in a complex with AHR; CSF2RA [PMID 12039028]; RORA.